Possible Homo sapiens genes, matched automatically to the figure's text: MT-CYB, TF, FES, NCOA4

Caption: Ferroptosis and immunity: Role of AMPK-mediated energy stress in ferroptosis: During ferroptosis, energy stress or NMDAR activates the AMPK pathway and increases SLC7A11 mRNA transcription to resist ferroptosis. Similarly, AMPK can block PUFA synthesis and prevent ferroptosis from occurring via another route, such as epigenetic regulation
Paper: Mechanism of Ferroptosis and Its Role in Disease Development. Zhangruijian Ye, et al. Int J Biol Sci. 2025;21(12). PMC12435488, F3
Pathway figure: Ferroptosis and immunity: Role of AMPK-mediated energy stress in ferroptosis: During ferroptosis, energy stress or NMDAR activates the AMPK pathway and increases SLC7A11 mRNA transcription to resist ferroptosis
